Hypothetical model for biased agonism at GPR40
β-Arrestin Recruitment and Biased Agonism at Free Fatty Acid Receptor 1. Arturo D. Mancini, et al. J Biol Chem. 2015 Aug 21;290(34):21131-21140. PMC4543669, F6

Hypothetical model for biased agonism at GPR40. Activation of GPR40 promotes insulin secretion via G protein (Gq/11)-dependent and β-arrestin-dependent mechanisms, with the endogenous GPR40 agonists PA and OA and the synthetic agonist TAK-875 displaying converse relative efficacies for Gq/11 and β-arrestin pathway activation (as depicted by arrow thickness). Left side, TAK-875 acts as a partial agonist of Gq/11 activation. β-Arrestin recruitment to GPR40 occurs via Gq/11-dependent and -independent mechanisms. Right side, the Gq/11pathway serves as the main GPR40-downstream signaling pathway responsible for the insulinotropic activity of PA and OA. PA and OA also engage β-arrestins, but with lower efficacy than is observed with TAK-875. Activation of β-arrestins by PA and OA is not implicated in mediating their insulin secretagogue effect.
